Curated chemical-gene interactions, Comparative Toxicogenomics Database
Organism: Rattus norvegicus

Interactions in context:
- [Fluoxetine co-treated with the compound] results in increased expression of BDNF mRNA (PMID 19211973)

Compound: Amantadine (MeSH D000547)
